Organism: Vibrio cholerae serotype O1 (strain ATCC 39541 / Classical Ogawa 395 / O395)

Sub-pathway: 5-aminolevulinate from L-glutamyl-tRNA(Glu)
Step 1 of 2: Glutamyl-tRNA reductase, gene hemA (VC0395_A1757), UniProt A5F697, EC 1.2.1.70
  (S)-4-amino-5-oxopentanoate + tRNA(Glu) + NADP(+) = L-glutamyl-tRNA(Glu) + NADPH + H(+) [RHEA:12344]
  Evidence for the pathway: by sequence model
Step 2 of 2: Glutamate-1-semialdehyde 2,1-aminomutase, gene hemL (VC0395_A0154), UniProt A5F945, EC 5.4.3.8
  (S)-4-amino-5-oxopentanoate = 5-aminolevulinate [RHEA:14265]
  Cofactors: pyridoxal 5'-phosphate
  Location: Cytoplasm
  Evidence for the pathway: by sequence model

Sub-pathway: coproporphyrinogen-III from 5-aminolevulinate
Step 4 of 4: Uroporphyrinogen decarboxylase, gene hemE (VC0395_A2734), UniProt A5F3N0, EC 4.1.1.37
  uroporphyrinogen III + 4 H(+) = coproporphyrinogen III + 4 CO2 [RHEA:19865]
  Location: Cytoplasm
  Evidence for the pathway: by sequence model

Sub-pathway: protoporphyrinogen-IX from coproporphyrinogen-III (O2 route)
Step 1 of 1: Oxygen-dependent coproporphyrinogen-III oxidase, gene hemF (VC0395_A2465), UniProt A5F4C4, EC 1.3.3.3
  coproporphyrinogen III + O2 + 2 H(+) = protoporphyrinogen IX + 2 CO2 + 2 H2O [RHEA:18257]
  Cofactors: a divalent metal cation
  Location: Cytoplasm
  Evidence for the pathway: by sequence model

Pathway: protoporphyrin-IX biosynthesis (porphyrin-containing compound metabolism) in Vibrio cholerae serotype O1 (strain ATCC 39541 / Classical Ogawa 395 / O395).
